13H-Dibenzo[a,g]fluorene
KEGG compound C19391

Properties
  Formula: C21H14
  Exact mass: 266.1096
  Mol weight: 266.3359

Cross-references
  CAS: 207-83-0
  PubChem: 124490063
  ChEBI: 82440
